Reaction: Xylan (4 backbone units, 1 glcur side chain) (MNXM146654) + Xylan (8 backbone units, 2 glcur side chain) (MNXM147620) = Xylan (12 backbone units, 3 glcur side chain) (MNXM148560) + H2O (WATER)
Not balanced or not checked.
Compounds:
- Xylan (4 backbone units, 1 glcur side chain) (MNXM146654; biggM:xylan4)
- Xylan (8 backbone units, 2 glcur side chain) (MNXM147620; biggM:xylan8)
- Xylan (12 backbone units, 3 glcur side chain) (MNXM148560; biggM:xylan12)
- H2O (WATER; mnx:WATER), H2O, charge 0, SMILES [H]O[H]

The same reaction in each source database:
- BiGG: Xylan (4 backbone units, 1 glcur side chain) + Xylan (8 backbone units, 2 glcur side chain) = H2O H2O + Xylan (12 backbone units, 3 glcur side chain)

Names: Xylanase (endo-acting) (extracellular)

Source identifiers: BiGG XYL2e
MetaNetX MNXR105249
